Organism: Rhodopirellula baltica (strain DSM 10527 / NCIMB 13988 / SH1)

Member: NADPH-dependent 7-cyano-7-deazaguanine reductase, gene queF (RB2642), UniProt Q7UVG9, EC 1.7.1.13
  7-aminomethyl-7-carbaguanine + 2 NADP(+) = 7-cyano-7-carbaguanine + 2 NADPH + 3 H(+) [RHEA:13409]
  Location: Cytoplasm
  Function: Catalyzes the NADPH-dependent reduction of 7-cyano-7-deazaguanine (preQ0) to 7-aminomethyl-7-deazaguanine (preQ1).
  Evidence for the pathway: by sequence model
Member: Queuine tRNA-ribosyltransferase, gene tgt (RB1970), UniProt Q7UWK9, EC 2.4.2.29
  7-aminomethyl-7-carbaguanine + guanosine(34) in tRNA = 7-aminomethyl-7-carbaguanosine(34) in tRNA + guanine [RHEA:24104]
  Cofactors: Zn(2+)
  Evidence for the pathway: by sequence model

Pathway: tRNA-queuosine biosynthesis (trna modification) in Rhodopirellula baltica (strain DSM 10527 / NCIMB 13988 / SH1).
